ell (ZFIN:ZDB-GENE-030131-3946)
GO-CAM causal activity model. Organism: Danio rerio.

Annotated activities:
- ell acts causally upstream of or within vasculogenesis [PMID 19447890]